L-homocysteine biosynthesis in Prochlorococcus marinus (strain MIT 9211)

Class: Amino-acid biosynthesis

Sub-pathway: L-homocysteine from S-adenosyl-L-homocysteine
Step 1 of 1: Adenosylhomocysteinase, gene ahcY (P9211_17511), UniProt A9BD69, EC 3.13.2.1
  S-adenosyl-L-homocysteine + H2O = L-homocysteine + adenosine [RHEA:21708]
  Cofactors: NAD(+)
  Location: Cytoplasm
  Evidence for the pathway: by sequence model
